Kinase or kinase group: GSK-3 group
Species: Oryctolagus cuniculus
Database: Phospho.ELM

Substrates and sites (2):
- PPP1R2 (protein phosphatase 1 regulatory inhibitor subunit 2): T73 YGLMKIDEPSTPYHSMIGDDD; PMID 8288648
- GYS1 (glycogen synthase 1): S649 PASVPPSPSLSRHSSPHQSED; PMID 6772446, 8226927
